An enzyme class
Reactions measured:
- O2 + 2,5-Dihydroxybenzoate <-> 3-Maleylpyruvate
- O2 + 3-Methylgentisate <-> 4-Hydroxy-3-methyl-6-oxo-hepta-2,4-dienedioic acid
- O2 + 3-Bromogentisate <-> 3-Bromo-4-hydroxy-6-oxo-hepta-2,4-dienedioic acid
- O2 + 3-Isopropylgentisate <-> 4-Hydroxy-3-isopropyl-6-oxo-hepta-2,4-dienedioic acid

EC 1.13.11.4, gentisate 1,2-dioxygenase (SABIO-RK enzyme)
Other names: gentisate:oxygen 1,2-oxidoreductase (decyclizing); gentisate oxygenase; 2,5-dihydroxybenzoate dioxygenase; gentisate dioxygenase; gentisic acid oxidase
Class: Oxidoreductases > Acting on single donors with incorporation of molecular oxygen > With incorporation of two atoms of oxygen